Enzyme: CaMK4 (calcium/calmodulin dependent protein kinase IV)
Species: Homo sapiens
Database: iPTMnet

Substrates (phosphorylation sites) (3):
- CREB1 (cAMP responsive element binding protein 1): S119 (UniProt); PMID 15733869
- HDAC4 (histone deacetylase 4): S246 (UniProt); S467 (UniProt); S632 (UniProt); PMID 10958686
- HNRNPL (heterogeneous nuclear ribonucleoprotein L): S544 (UniProt); PMID 22570490
